iE2348C_1286: tRNA Charging
Organism: Escherichia coli O127:H6 str. E2348/69
22 reactions and 23 genes.

1. Alanyl-tRNA synthetase, EC 6.1.1.7
   L-Alanine + ATP + TRNA(Ala) → L-Alanyl-tRNA(Ala) + AMP + Diphosphate  (cytosol)
   Genes: E2348C_RS15875

2. Arginyl-tRNA synthetase, EC 6.1.1.19
   L-Arginine + ATP + TRNA(Arg) → AMP + L-Arginyl-tRNA(Arg) + Diphosphate  (cytosol)
   Genes: E2348C_RS10695

3. Asparaginyl-tRNA synthetase, EC 6.1.1.22
   L-Asparagine + ATP + TRNA Asn → AMP + L-Asparaginyl-tRNA(Asn) + Diphosphate  (cytosol)
   Genes: E2348C_RS04905

4. Aspartyl-tRNA synthetase, EC 6.1.1.12, 6.1.1.23
   L-Aspartate + ATP + TRNA(Asp) → AMP + L-Aspartyl-tRNA(Asp) + Diphosphate  (cytosol)
   Genes: E2348C_RS10645

5. Cysteinyl-tRNA synthetase, EC 6.1.1.16, 6.1.1.15
   ATP + L-Cysteine + TRNA(Cys) → AMP + L-Cysteinyl-tRNA(Cys) + Diphosphate  (cytosol)
   Genes: E2348C_RS02405

6. Glutaminyl-tRNA synthetase, EC 6.1.1.18
   ATP + L-Glutamine + TRNA(Gln) → AMP + L-Glutaminyl-tRNA(Gln) + Diphosphate  (cytosol)
   Genes: E2348C_RS03025

7. Glycyl-tRNA synthetase, EC 6.1.1.14
   ATP + Glycine + TRNA(Gly) → AMP + Glycyl-tRNA(Gly) + Diphosphate  (cytosol)
   Genes: E2348C_RS20455 and E2348C_RS20460

8. Histidyl-tRNA synthetase, EC 6.1.1.21
   ATP + L-Histidine + TRNA(His) → AMP + L-Histidyl-tRNA(His) + Diphosphate  (cytosol)
   Genes: E2348C_RS14990

9. Leucyl-tRNA synthetase, EC 6.1.1.4
   ATP + L-Leucine + TRNA(Leu) → AMP + L-Leucyl-tRNA(Leu) + Diphosphate  (cytosol)
   Genes: E2348C_RS02850

10. Isoleucyl-tRNA synthetase, EC 6.1.1.5
   ATP + L-Isoleucine + TRNA(Ile) → AMP + L-Isoleucyl-tRNA(Ile) + Diphosphate  (cytosol)
   Genes: E2348C_RS00130

11. Lysyl-tRNA synthetase, EC 6.1.1.6
   ATP + L-Lysine + TRNA(Lys) → AMP + L-Lysine-tRNA (Lys) + Diphosphate  (cytosol)
   Genes: E2348C_RS16865

12. Methionyl-tRNA synthetase, EC 6.1.1.10
   ATP + L-Methionine + TRNA(Met) → AMP + L-Methionyl-tRNA (Met) + Diphosphate  (cytosol)
   Genes: metG [E2348C_RS12100]

13. Methionyl-tRNA formyltransferase, EC 2.1.2.9
   10-Formyltetrahydrofolate + L-Methionyl-tRNA (Met) → N-Formylmethionyl-tRNA + H+ + 5,6,7,8-Tetrahydrofolate  (cytosol)
   Genes: E2348C_RS19075

14. Phenylalanyl-tRNA synthetase, EC 6.1.1.20
   ATP + L-Phenylalanine + TRNA(Phe) → AMP + L-Phenylalanyl-tRNA(Phe) + Diphosphate  (cytosol)
   Genes: E2348C_RS09845 and E2348C_RS09850

15. Prolyl-tRNA synthetase, EC 6.1.1.15
   ATP + L-Proline + TRNA(Pro) → AMP + Diphosphate + L-Prolyl-tRNA(Pro)  (cytosol)
   Genes: E2348C_RS01030

16. Seryl-tRNA synthetase (selenocystein), EC 6.1.1.11
   ATP + L-Serine + TRNA(SeCys) → AMP + Diphosphate + L-Seryl-tRNA(Sec)  (cytosol)
   Genes: E2348C_RS04730

17. Selenocysteine synthase, EC 2.9.1.1
   Selenophosphate + L-Seryl-tRNA(Sec) → H+ + Phosphate + L-Selenocysteinyl-tRNA(Sec)  (cytosol)
   Genes: E2348C_RS20615

18. Seryl-tRNA synthetase, EC 6.1.1.11
   ATP + L-Serine + TRNA(Ser) → AMP + Diphosphate + L-Seryl-tRNA(Ser)  (cytosol)
   Genes: E2348C_RS04730

19. Threonyl-tRNA synthetase, EC 6.1.1.3
   ATP + L-Threonine + TRNA(Thr) → AMP + Diphosphate + L-Threonyl-tRNA(Thr)  (cytosol)
   Genes: E2348C_RS09875

20. Tyrosyl-tRNA synthetase, EC 6.1.1.1
   ATP + TRNA(Tyr) + L-Tyrosine → AMP + Diphosphate + L-Tyrosyl-tRNA(Tyr)  (cytosol)
   Genes: E2348C_RS09220

21. Tryptophanyl-tRNA synthetase, EC 6.1.1.2
   ATP + TRNA(Trp) + L-Tryptophan → AMP + Diphosphate + L-Tryptophanyl-tRNA(Trp)  (cytosol)
   Genes: E2348C_RS19475

22. Valyl-tRNA synthetase, EC 6.1.1.9
   ATP + TRNA(Val) + L-Valine → AMP + Diphosphate + L-Valyl-tRNA(Val)  (cytosol)
   Genes: E2348C_RS24665

Genes: E2348C_RS15875, E2348C_RS10695, E2348C_RS04905, E2348C_RS10645, E2348C_RS02405, E2348C_RS19075, E2348C_RS03025, E2348C_RS20455, E2348C_RS20460, E2348C_RS14990, E2348C_RS02850, E2348C_RS00130, E2348C_RS16865, metG, E2348C_RS09845, E2348C_RS09850, E2348C_RS01030, E2348C_RS20615, E2348C_RS04730, E2348C_RS09875, E2348C_RS09220, E2348C_RS19475, E2348C_RS24665